ITGAX (integrin subunit alpha X)
Homo sapiens, CollecTRI2

Regulator class: other regulator or complex
Content: signed links from curated resources and from text mining of abstracts (ExTRI2); counts in brackets are statements of an increase or a decrease

Activated targets (7):
- AKT1 (AKT serine/threonine kinase 1): GOA; PMID 30873824
- CXCR4 (C-X-C motif chemokine receptor 4): GOA; PMID 30873824
- IGF1 (insulin like growth factor 1): GOA; PMID 28963396
- KDR (kinase insert domain receptor): GOA; PMID 30873824
- MYC (MYC proto-oncogene, bHLH transcription factor): GOA; PMID 30873824
- PIK3R1 (phosphoinositide-3-kinase regulatory subunit 1): GOA; PMID 30873824
- VEGFA (vascular endothelial growth factor A): GOA; PMID 30873824
